Candidate Homo sapiens genes, from OCR of the figure and alias matching: COL1A1, COL1A2, CDKN2A

Caption: Schematic representation of jasmonate-induced, ARF7-mediated auxin responsive gene expression in protoplasts. In the absence of JA, the transcriptional activity of ARF7 is repressed by the chimeric protein JaSHY. In the presence of JA, JaSHY is degraded by COI1, leading to the liberation of ARF7 transcriptional activity.
Paper: Molecular Rewiring of the Jasmonate Signaling Pathway to Control Auxin-Responsive Gene Expression. Ning Li, et al. Cells. 2020 Mar;9(3):641. PMC7140437, Figure 5
Pathway figure: Jasmonate-induced, ARF7-mediated auxin responsive gene expression in protoplasts
